Regulon: MurR regulon
Species: Lactococcus lactis subsp. cremoris SK11
Database: RegPrecise 3
Biological process: N-acetylmuramate utilization
Effector: N-acetylmuramate-6-phosphate
Regulator family: RpiR
Regulator locus tag: LACR_1243
Regulog: MurR - Streptococcaceae
Regulator type: Transcription factor
Regulation mode: repressor
Size: 4 genes in 1 operons
Method: comparative genomics reconstruction; positions are relative to the first gene's start codon

Regulated operons:
Operon murX-murQ-murP-murR
  Sites: AAACGAAATAATATTTCTTAA at -111 (score 6.6); GCTTGAAATAATAATTCGTTT at -71 (score 6.6)
  murX (LACR_1240): Predicted outer membrane protein
  murQ (LACR_1241): N-acetylmuramic acid 6-phosphate etherase (EC 4.2.-.-)
  murP (LACR_1242): MurNAc-specific PTS system, EIIBC component
  murR (LACR_1243): N-acetylmuramate utilization transcriptional regulator MurR, RpiR family
